Organism: Homo sapiens

Regulation collected from pathway and interaction resources:
KIT (Mast/stem cell growth factor receptor Kit) activates [this gene product] [BioGRID, HINT, HPRD, NetPath, PhosphoPoint, Wang; PMID 18588518, 11805142, 14612394]
EGFR (Epidermal growth factor receptor) acts on [this gene product] [DOMINO, HINT, PhosphoPoint, SPIKE; PMID 16273093, 22973453]
ERBB2 (Receptor tyrosine-protein kinase erbB-2) acts on [this gene product] [DOMINO, HINT, PhosphoPoint, SPIKE; PMID 16273093, 22973453]
ERBB3 (Receptor tyrosine-protein kinase erbB-3) acts on [this gene product] [DOMINO, HINT, PhosphoPoint, SPIKE; PMID 16273093, 22973453]
LCK (Tyrosine-protein kinase Lck) activates [this gene product] [HPRD, PhosphoNetworks, PhosphoPoint, PhosphoSite, SIGNOR, SPIKE, Wang, iPTMnet, phosphoELM; PMID 10799879, 9169414]
ZAP70 (Tyrosine-protein kinase ZAP-70) activates [this gene product] [HPRD, PhosphoPoint, PhosphoSite, SIGNOR, SPIKE, Wang, iPTMnet, phosphoELM; PMID 9169414]
Signalling regulators without a cited paper, each activates [this gene product]: KITLG [Wang]; NTRK1, NTRK2, NTRK3 [KEGG]
AR (Androgen receptor) regulates transcription of [this gene product] [HTRIdb; PMID 20610535]
FOXP3 (Forkhead box protein P3) regulates transcription of [this gene product] [HTRIdb; PMID 20554955]
Small molecules without a cited paper, each acts on [this gene product]: 25126798 [CancerDrugsDB]
Phosphorylation at Tyr273 by LCK [HPRD, KEA, PhosphoNetworks, PhosphoSite, SIGNOR, phosphoELM; PMID 9169414]; ZAP70 [HPRD, KEA, PhosphoSite, SIGNOR, phosphoELM; PMID 9169414]
Binding partners, no direction known: FLNA [HPRD, Lit-BM-17; PMID 11163396]; GRB2 [HPRD, KEGG; PMID 8649391, 8995445]; [this gene product] [HPRD, NetPath; PMID 8995445, 14612394]

Intercellular roles and location: adhesion, cell adhesion, intracellular, plasma membrane
SIGNOR pathways: Acute Myeloid Leukemia
NetPath pathways: Kit Receptor; T Cell Receptor (TCR)

Target: SH2B3
Identifier: Q9UQQ2
Protein name: SH2B adapter protein 3